LINC00994 (Homo sapiens): relations recorded in Comparative Toxicogenomics Database

LINC00994 is affected by 17beta-estradiol [PMID 31614463]; aristolochic acid A [PMID 33212167].